Alternate Carbon metabolism in Escherichia coli SE11
Subsystem of iECSE_1348, a genome-scale metabolic model of Escherichia coli SE11. It holds 1 reaction and 2 genes.

1. 2,4-dihydroxyhept-2-ene-1,7-dioic acid aldolase, EC 4.1.2.52
   2,4-Dihydroxyhept-2-enedioate => Pyruvate + Succinic semialdehyde  (cytosol)
   Genes: ECSE_4624 and ECSE_2507

Genes: ECSE_4624, ECSE_2507